Pathway figure: Thymidylate synthase (TS) inhibitory effect on the pathway of thymidine nucleotides
Paper: Plasma deoxyuridine as a surrogate marker for toxicity and early clinical response in patients with metastatic colorectal cancer after 5-FU-based therapy in combination with arfolitixorin. Helena Taflin, et al. Cancer Chemother Pharmacol. 2021;87(1):31-41. PMC7801297, F1

Caption: Thymidylate synthase (TS) inhibitory effect on the pathway of thymidine nucleotides. Ternary complex formation with 5-fluorodeoxyuridine monophosphate (FdUMP) blocks the binding of deoxyuridine monophosphate (dUMP) to TS. Dephosphorylation of dUMP to deoxyuridine (dUr) leads to subsequent efflux of dUr into the blood circulation. 5-FU, 5-fluorouracil; dTMP, deoxythymidine monophosphate; FdUr, 5-fluorodeoxyuridine; THF, tetrahydrofolate
